Coordination of gene expression between organellar and nuclear genomes
Coordination of gene expression between organellar and nuclear genomes. Jesse D. Woodson, et al. Nat Rev Genet. ;9(5):383-395. PMC4854206, F3

This figure depicts chloroplast-to-nucleus and mitochondrion-to-nucleus retrograde signalling pathways in the higher plant cell (and in yeast and animals where noted). Seven different pathways are highlighted, a | The use of chloroplast-generated reactive oxygen species (ROS) to induce nuclear gene transcription, b | Control of nuclear gene regulation by the redox state of the photosynthetic electron transport chain (PET), c | Chloroplast Mg–protoporphyrin IX (Mg–proto) accumulation, d | Inhibition of plastid gene expression (PGE). c and d lead to the repression of nuclear-encoded chloroplast protein genes. Signals from inhibited mitochondrial gene expression act synergistically with the PGE pathway. Two putative Mg–proto signalling pathways are depicted: in pathway 1, GENOMES UNCOUPLED 1 (GUN1) or a putative GUN1-dependent chloroplast protein (GDCP) facilitate the export of Mg–proto from the chloroplast where it interacts with cytoplasmic signalling factors; in pathway 2, GUN1 or GDCP sense Mg–proto accumulation and other retrograde signals within the chloroplast and send an unidentified signal to the nucleus to control transcription of chloroplast protein-encoding genes, e | Mitochondrial electron transport chain (mtETC) dysfunction leads to transcriptional changes in the nucleus in several phyla, f | An aberrant mitochondrial protein leads to cytoplasmic male sterility (CMS) by affecting nuclear gene expression, g | Mitochondrial haem synthesis as a cellular sensor for O2 availability in yeast. Proteins that are known to be involved in these pathways are designated as ovals. ABI4, abscisic acid insensitive 4; AOX, gene encoding the mitochondrial alternative oxidase; HAP1, haem activation protein; LHCB, gene encoding photosystem II chlorophyll a/b-binding protein; PQ, plastoquinone; PSI, photosystem I; ROX1, repressor of hypoxic genes; STN7, a thylakoid protein kinase.

Automatic matches of the figure's words to Homo sapiens gene names (unchecked): CD2AP, TNFSF14, HMOX2, CACFD1
